Complex: MLXIPL-MLX transcription factor complex
Organism: Homo sapiens
Complex Portal accession: CPX-2530
Also called: ChREBP-MLX complex

Glucose-responsive transcriptional activator which recognizes an E box hexanucleotide DNA consensus sequence 5'-CACGTG-3' located within gene promoters. Regulates transcription of genes encoding enzymes involved in de novo lipogenesis such as liver-type pyruvate kinase, acetyl-CoA carboxylase 1, and fatty acid synthase.

Properties: The C-terminal basic-helix-loop-helix-leucine zipper domain (bHLHZ region) is important for DNA binding with each component of the complex interacting with half of the recognition site. The C-termini of the leucine zipper regions are responsible for heterodimerization.

Gene Ontology: RNA polymerase II cis-regulatory region sequence-specific DNA binding (GO:0000978); DNA-binding transcription activator activity, RNA polymerase II-specific (GO:0001228); nucleus (GO:0005634); positive regulation of transcription by RNA polymerase II (GO:0045944); RNA polymerase II transcription regulator complex (GO:0090575); glucose homeostasis (GO:0042593)

Components:
1. MLXIPL (Carbohydrate-responsive element-binding protein, UniProt Q9NP71)
2. MLX (Max-like protein X, UniProt Q9UH92)

hu.MAP: huMAP3_04414.1, huMAP3_01611.1
Evidence: biological system reconstruction evidence based on inference from background scientific knowledge used in manual assertion (ECO:0005547)
References: PMID 17148476, PMID 24384812